One subsystem of iCstr1197FB23 (BioModels MODEL2304270003), a genome-scale metabolic model of Corynebacterium striatum: 7 reactions and 9 genes.

reaction | equation | compartment | EC | gene rule | PMID
Fumarase | Fumarate + H2O <=> L-Malate | default | 4.2.1.2 | I6J27_11345 | -
Malate dehydrogenase | L-Malate + NAD+ <=> H+ + NADH + Oxaloacetate | default | 1.1.1.299, 1.1.1.37 | I6J27_06200 or I6J27_06525 | -
Citrate synthase | Acetyl-CoA + H2O + Oxaloacetate => Citrate + CoA + H+ | default | 2.3.3.1, 2.3.3.16, 2.3.3.3 | I6J27_12170 | -
Phosphoenolpyruvate carboxykinase (GTP) | GTP + Oxaloacetate => CO2 + GDP + Phosphoenolpyruvate | default | 4.1.1.32 | I6J27_04355 | -
Pyruvate carboxylase | ATP + Bicarbonate + Pyruvate => ADP + H+ + Oxaloacetate + Phosphate | default | 6.4.1.1 | I6J27_13300 | -
Succinyl-CoA:acetate CoA transferase | Acetate + Succinyl-CoA <=> Acetyl-CoA + Succinate | default | 2.8.3.18 | I6J27_05325 | -
Succinyl-CoA synthetase (ADP-forming) | ATP + CoA + Succinate <=> ADP + Phosphate + Succinyl-CoA | default | 6.2.1.5 | I6J27_05325 or (I6J27_03195 and I6J27_03200) | -

Subsystem: Citrate cycle (TCA cycle)